One subsystem of OptFlux repository model Nmb_iTM560, a genome-scale metabolic model of an organism that the file does not name: 10 reactions and 9 genes.
The model file names no subsystems; reactions are grouped by the subsystem or pathway that their identifiers have in BiGG, VMH, KEGG or MetaCyc, so a group may be only a fragment of its pathway.

reaction | equation | compartment | EC | gene rule | PMID
Glucose 6-phosphate dehydrogenase | D-Glucose 6-phosphate + NADP+ <=> 6-phospho-D-glucono-1,5-lactone + H+ + NADPH | cytosol | 1.1.1.363, 1.1.1.49 | NMB1392 | -
6-phosphogluconolactonase | 6-phospho-D-glucono-1,5-lactone + H2O => 6-Phospho-D-gluconate + H+ | cytosol | 3.1.1.31 | NMB1391 | -
6-phosphogluconate dehydratase | 6-Phospho-D-gluconate => 2-Dehydro-3-deoxy-D-gluconate 6-phosphate + H2O | cytosol | 4.2.1.12 | NMB1393 | -
2-dehydro-3-deoxy-phosphogluconate aldolase | 2-Dehydro-3-deoxy-D-gluconate 6-phosphate => Glyceraldehyde 3-phosphate + Pyruvate | cytosol | 4.1.2.14, 4.1.2.55 | NMB1394 | -
Transaldolase | Glyceraldehyde 3-phosphate + Sedoheptulose 7-phosphate <=> D-Erythrose 4-phosphate + D-Fructose 6-phosphate | cytosol | 2.2.1.2 | NMB0351 | -
Transketolase | D-Erythrose 4-phosphate + D-Xylulose 5-phosphate <=> D-Fructose 6-phosphate + Glyceraldehyde 3-phosphate | cytosol | 2.2.1.1 | NMB1457 | -
Transketolase | Alpha-D-Ribose 5-phosphate + D-Xylulose 5-phosphate <=> Glyceraldehyde 3-phosphate + Sedoheptulose 7-phosphate | cytosol | 2.2.1.1 | NMB1457 | -
Phosphogluconate dehydrogenase | 6-Phospho-D-gluconate + NADP+ => CO2 + NADPH + D-Ribulose 5-phosphate | cytosol | 1.1.1.351, 1.1.1.44 | NMB0015 | -
Ribulose 5-phosphate 3-epimerase | D-Ribulose 5-phosphate <=> D-Xylulose 5-phosphate | cytosol | 5.1.3.1 | NMB1244 | -
Ribose-5-phosphate isomerase | Alpha-D-Ribose 5-phosphate <=> D-Ribulose 5-phosphate | cytosol | 5.3.1.6 | NMB1511 | -

Genes: NMB1394, NMB1393, NMB1392, NMB0015, NMB1391, NMB1244, NMB1511, NMB0351, NMB1457

Subsystem: Pentose phosphate pathway